Transcription factor: MYB (MYB proto-oncogene, transcription factor)
Species: Homo sapiens
Database: CollecTRI
Content: signed transcription factor to target gene interactions collected from curated and text-mined resources

Activated targets (56):
- ACTG2 (actin gamma 2, smooth muscle): ExTRI, GEREDB; PMID 10666057
- ANK1 (ankyrin 1): GOA; PMID 25857263
- ANPEP (alanyl aminopeptidase, membrane): ExTRI, GEREDB, TRRUST; PMID 10477683, 7721782, 9419419, 9566892, 9786929
- AR (androgen receptor): ExTRI, GEREDB, NTNU curated; PMID 12096342, 18945670
- BCL2 (BCL2 apoptosis regulator): ExTRI, NTNU curated, TRRUST; PMID 10692454, 11675351, 12384144, 16088151, 17823980, 20237898, 20659323, 22101269, 23675407, 9096387, 9823328
- BCL2L1 (BCL2 like 1): GEREDB; PMID 20142358
- BRCA1 (BRCA1 DNA repair associated): ExTRI, NTNU curated; PMID 20364308
- CCNA1 (cyclin A1): DoRothEA-A, ExTRI, HTRI, TRRUST; PMID 10590070
- CCNB1 (cyclin B1): ExTRI, HTRI, NTNU curated; PMID 17242210
- CCND1 (cyclin D1): ExTRI, NTNU curated; PMID 15922873
- CD34 (CD34 molecule): ExTRI, GEREDB, NTNU curated, TRRUST; PMID 7509358, 7523384, 8798443, 9766450
- CDK1 (cyclin dependent kinase 1): ExTRI, NTNU curated; PMID 8270002, 8420994
- CDO1 (cysteine dioxygenase type 1): TRRUST; PMID 18033314
- CEBPB (CCAAT enhancer binding protein beta): ExTRI, NTNU curated; PMID 10542314, 15195136
- CLEC4G (C-type lectin domain family 4 member G): TRRUST; PMID 19111020
- COL1A1 (collagen type I alpha 1 chain): TRRUST; PMID 9989795
- COL1A2 (collagen type I alpha 2 chain): ExTRI, TRRUST; PMID 12424255, 2536148, 9989795
- CTSG (cathepsin G): DoRothEA-A, ExTRI, TRRUST; PMID 16019164
- CXCL12 (C-X-C motif chemokine ligand 12): CytReg, ExTRI, HTRI; PMID 20043041
- CXCR4 (C-X-C motif chemokine receptor 4): ExTRI, NTNU curated; PMID 21261996
- DUSP6 (dual specificity phosphatase 6): ExTRI, NTNU curated; PMID 24978307
- EGR1 (early growth response 1): GEREDB; PMID 11739171
- ELANE (elastase, neutrophil expressed): ExTRI, GEREDB, GOA, NTNU curated, TRRUST; PMID 10233885, 14732495, 16247445, 8756629, 9192779
- FOXJ1 (forkhead box J1): ExTRI, NTNU curated; PMID 24048590
- GATA3 (GATA binding protein 3): GOA, TRRUST; PMID 20484083
- GBX2 (gastrulation brain homeobox 2): GEREDB; PMID 9346236
- GSTM1 (glutathione S-transferase mu 1): DoRothEA-A, SIGNOR, TRRUST; PMID 14576818
- IGF1 (insulin like growth factor 1): ExTRI, GEREDB; PMID 19427836, 1990279, 21406062
- IGF1R (insulin like growth factor 1 receptor): ExTRI, GEREDB; PMID 10465027, 19427836, 23675407
- IGF2 (insulin like growth factor 2): GEREDB; PMID 19427836
- IGFBP3 (insulin like growth factor binding protein 3): GEREDB; PMID 19427836
- IL13 (interleukin 13): CytReg, ExTRI; PMID 22039304
- IL15 (interleukin 15): TRRUST; PMID 11675351
- IL4 (interleukin 4): CytReg; PMID 22039304
- IL5 (interleukin 5): CytReg; PMID 22039304
- IL7 (interleukin 7): TRRUST; PMID 11675351
- KITLG (KIT ligand): ExTRI, GEREDB; PMID 11259170, 7688794
- KLF1 (KLF transcription factor 1): DoRothEA-A, ExTRI, HTRI, TRRUST; PMID 20686118
- LCK (LCK proto-oncogene, Src family tyrosine kinase): ExTRI, GEREDB, TRRUST; PMID 7970721
- LMO2 (LIM domain only 2): DoRothEA-A, ExTRI, HTRI, TRRUST; PMID 20686118
- LYZ (lysozyme): ExTRI, GEREDB; PMID 11716756, 17950008, 17959653, 20524209, 7684005
- MAT2A (methionine adenosyltransferase 2A): ExTRI, GEREDB, NTNU curated, TRRUST; PMID 11115410, 11427482, 21406062
- MYB (MYB proto-oncogene, transcription factor): ExTRI, HTRI, NTNU curated, TRRUST; PMID 10815807, 11080802, 1511186, 1944282, 7655015
- MYC (MYC proto-oncogene, bHLH transcription factor): ExTRI, TRRUST; PMID 11259163, 1588953, 1594249, 16088151, 1679531, 18408764, 19609274, 2233716, 8382794, 8474446, 9596659
- PAX6 (paired box 6): GEREDB; PMID 7838532, 9371644
- PDCD4 (programmed cell death 4): ExTRI, GEREDB, TRRUST; PMID 11313950, 11470166, 12082539, 23606399
- PTGS2 (prostaglandin-endoperoxide synthase 2): ExTRI, GEREDB, NTNU curated; PMID 10766162, 15867358
- RAG2 (recombination activating 2): ExTRI, GOA, NTNU curated, Pavlidis2021, TRRUST; PMID 11094072, 11781241, 12044781, 12244173
- SFTPA1 (surfactant protein A1): GEREDB; PMID 10488087
- SNAI2 (snail family transcriptional repressor 2): NTNU curated; PMID 22101269
- SP3 (Sp3 transcription factor): ExTRI, TFactS, TRRUST; PMID 16024108, 18342022
- TK1 (thymidine kinase 1): TRRUST; PMID 1944282
- VDR (vitamin D receptor): GEREDB; PMID 11432806
- VEGFA (vascular endothelial growth factor A): ExTRI, GEREDB; PMID 16650815
- VIM (vimentin): GEREDB; PMID 16831196
- WT1 (WT1 transcription factor): ExTRI, GEREDB, TRRUST; PMID 15752709, 18064385

Repressed targets (7):
- CDH1 (cadherin 1): ExTRI, NTNU curated; PMID 22101269
- CDKN1A (cyclin dependent kinase inhibitor 1A): ExTRI, NTNU curated; PMID 8616838
- CSF3R (colony stimulating factor 3 receptor): TRRUST; PMID 7964503
- ICAM1 (intercellular adhesion molecule 1): TRRUST; PMID 21953443
- INTS7 (integrator complex subunit 7): ExTRI, GEREDB, TFactS; PMID 18213392
- NRAS (NRAS proto-oncogene, GTPase): ExTRI, GEREDB; PMID 9244354
- RUNX1 (RUNX family transcription factor 1): Pavlidis2021; PMID 21317192

Targets with no sign in the literature, counted as activated by default (120):
- ACOT11 (acyl-CoA thioesterase 11): ExTRI; PMID 12096342
- ACTA2 (actin alpha 2, smooth muscle): ExTRI; PMID 10666057
- ADIPOQ (adiponectin, C1Q and collagen domain containing): ExTRI; PMID 9786929
- ADRA1D (adrenoceptor alpha 1D): ExTRI; PMID 11058951
- AKT1 (AKT serine/threonine kinase 1): ExTRI; PMID 11486019
- ALOX5 (arachidonate 5-lipoxygenase): ExTRI, NTNU curated; PMID 9068066
- AMY2A (amylase alpha 2A): ExTRI; PMID 12172034, 8535141
- ATP2B1 (ATPase plasma membrane Ca2+ transporting 1): ExTRI; PMID 10722757, 12769662
- ATP9B (ATPase phospholipid transporting 9B): ExTRI; PMID 12529244
- B2M (beta-2-microglobulin): GEREDB; PMID 2523411
- BCL2L11 (BCL2 like 11): ExTRI; PMID 16162916
- CA1 (carbonic anhydrase 1): ExTRI, GEREDB; PMID 16407849
- CASP8AP2 (caspase 8 associated protein 2): ExTRI; PMID 18408764
- CD1D (CD1d molecule): ExTRI, GEREDB; PMID 20383148
- CD4 (CD4 molecule): ExTRI, NTNU curated, TRRUST; PMID 11287612, 1347906, 8398978
- CD74 (CD74 molecule): ExTRI; PMID 18778717, 9045645
- CD86 (CD86 molecule): ExTRI; PMID 18644155
- CD8A (CD8 subunit alpha): GEREDB; PMID 12941699
- CDK6 (cyclin dependent kinase 6): ExTRI; PMID 15687240
- CDKN1B (cyclin dependent kinase inhibitor 1B): ExTRI; PMID 15687240
- CDKN2A (cyclin dependent kinase inhibitor 2A): ExTRI; PMID 11593429
- CDKN2B (cyclin dependent kinase inhibitor 2B): ExTRI; PMID 11593429
- CEBPA (CCAAT enhancer binding protein alpha): TRRUST; PMID 10706719
- CHAT (choline O-acetyltransferase): ExTRI; PMID 12393272
- CHD7 (chromodomain helicase DNA binding protein 7): ExTRI; PMID 23208548
- CISH (cytokine inducible SH2 containing protein): GEREDB; PMID 19036881
- CLU (clusterin): NTNU curated; PMID 10770937
- CNOT9 (CCR4-NOT transcription complex subunit 9): ExTRI; PMID 15209511
- CREBBP (CREB binding lysine acetyltransferase): ExTRI; PMID 10644988, 9528793
- CS (citrate synthase): ExTRI; PMID 23660402
- CSF2 (colony stimulating factor 2): ExTRI, GEREDB; PMID 7688794
- CTSD (cathepsin D): ExTRI; PMID 22439866
- DHRS2 (dehydrogenase/reductase 2): ExTRI, NTNU curated, TRRUST; PMID 15105423, 20547751
- EBP (EBP cholestenol delta-isomerase): ExTRI; PMID 10542314
- EGF (epidermal growth factor): ExTRI; PMID 12529244
- EPO (erythropoietin): ExTRI; PMID 10082121
- ERBB2 (erb-b2 receptor tyrosine kinase 2): ExTRI, TRRUST; PMID 2577338, 7721862
- ERBIN (erbb2 interacting protein): ExTRI; PMID 22880131
- ERVK-11 (endogenous retrovirus group K member 11): ExTRI; PMID 8382794
- ERVW-1 (endogenous retrovirus group W member 1, envelope): ExTRI; PMID 24013223
- ESR1 (estrogen receptor 1): ExTRI; PMID 9815978
- ETS2 (ETS proto-oncogene 2, transcription factor): ExTRI; PMID 16909100
- FGF2 (fibroblast growth factor 2): ExTRI, GEREDB; PMID 9372243
- FLT3 (fms related receptor tyrosine kinase 3): ExTRI; PMID 23340802
- GATA1 (GATA binding protein 1): ExTRI, NTNU curated; PMID 8806693
- GJB2 (gap junction protein beta 2): ExTRI; PMID 24863159
- GLUL (glutamate-ammonia ligase): ExTRI; PMID 23451763
- GNG3 (G protein subunit gamma 3): ExTRI; PMID 15579661
- GSK3B (glycogen synthase kinase 3 beta): ExTRI; PMID 21092141
- GSTP1 (glutathione S-transferase pi 1): ExTRI; PMID 18632608, 8535141
- H2AZ1 (H2A.Z variant histone 1): ExTRI, GEREDB; PMID 17931383
- HBB (hemoglobin subunit beta): ExTRI; PMID 1533276
- HBG1 (hemoglobin subunit gamma 1): ExTRI, GEREDB; PMID 16631597, 21092141
- HHEX (hematopoietically expressed homeobox): GEREDB; PMID 15047729
- HIPK1 (homeodomain interacting protein kinase 1): ExTRI; PMID 19646965
- HRH1 (histamine receptor H1): ExTRI, TRRUST; PMID 24535227
- HSPA4 (heat shock protein family A (Hsp70) member 4): ExTRI; PMID 8195231
- HSPA5 (heat shock protein family A (Hsp70) member 5): ExTRI; PMID 15778089
- IGFBP5 (insulin like growth factor binding protein 5): ExTRI; PMID 11973331
- IGLL1 (immunoglobulin lambda like polypeptide 1): GEREDB; PMID 11745333
- IL2 (interleukin 2): ExTRI; PMID 11486019, 1349016
- IL2RA (interleukin 2 receptor subunit alpha): ExTRI; PMID 1349016
- ITGAX (integrin subunit alpha X): ExTRI; PMID 9250811
- ITK (IL2 inducible T cell kinase): ExTRI; PMID 22101269
- ITPR1 (inositol 1,4,5-trisphosphate receptor type 1): ExTRI, TFactS; PMID 17363689
- KDR (kinase insert domain receptor): ExTRI; PMID 22116818
- KIT (KIT proto-oncogene, receptor tyrosine kinase): GEREDB; PMID 16484593, 9416832
- KRAS (KRas proto-oncogene, GTPase): ExTRI; PMID 24978307
- KRT9 (keratin 9): ExTRI; PMID 22039304
- MAFB (MAF bZIP transcription factor B): ExTRI; PMID 17548468
- MAZ (MYC associated zinc finger protein): ExTRI; PMID 18252774
- MCM4 (minichromosome maintenance complex component 4): ExTRI, NTNU curated; PMID 17822556
- MDM2 (MDM2 proto-oncogene): ExTRI; PMID 20547751
- MMP1 (matrix metallopeptidase 1): ExTRI; PMID 22439866
- MT-ATP6 (mitochondrially encoded ATP synthase 6): ExTRI; PMID 23208548
- MYADM (myeloid associated differentiation marker): ExTRI, NTNU curated; PMID 22393465
- MZF1 (myeloid zinc finger 1): TRRUST; PMID 7565760
- NF1 (neurofibromin 1): ExTRI; PMID 18440323
- NFIB (nuclear factor I B): ExTRI; PMID 19841262, 20647765
- NMU (neuromedin U): TRRUST; PMID 15187020
- NPRL3 (NPR3 like, GATOR1 complex subunit): ExTRI; PMID 2233716
- NPY6RP (neuropeptide Y receptor Y6, pseudogene): ExTRI; PMID 23660402
- NR3C1 (nuclear receptor subfamily 3 group C member 1): DoRothEA-A, ExTRI, HTRI, NTNU curated, TRRUST; PMID 15044598, 16263717, 22516378
- OVOL1 (ovo like transcriptional repressor 1): ExTRI; PMID 17311813
- PAM (peptidylglycine alpha-amidating monooxygenase): ExTRI; PMID 18584290, 23451763
- PCNA (proliferating cell nuclear antigen): ExTRI, NTNU curated; PMID 1712444
- PIM1 (Pim-1 proto-oncogene, serine/threonine kinase): ExTRI; PMID 12734436
- PLOD2 (procollagen-lysine,2-oxoglutarate 5-dioxygenase 2): GEREDB; PMID 20604837
- PPA1 (inorganic pyrophosphatase 1): ExTRI; PMID 22654888
- PPIG (peptidylprolyl isomerase G): ExTRI; PMID 15579661
- PRKACA (protein kinase cAMP-activated catalytic subunit alpha): ExTRI; PMID 12798685
- PROM1 (prominin 1): ExTRI; PMID 7523384
- PRTN3 (proteinase 3): ExTRI; PMID 10677505, 11290610
- PSMD4 (proteasome 26S subunit ubiquitin receptor, non-ATPase 4): ExTRI; PMID 16367951
- RALBP1 (ralA binding protein 1): ExTRI; PMID 23419874
- RPL4 (ribosomal protein L4): ExTRI; PMID 20604807
- S100A4 (S100 calcium binding protein A4): ExTRI, NTNU curated; PMID 24174222
- S100A9 (S100 calcium binding protein A9): ExTRI; PMID 9717674
- SIM2 (SIM bHLH transcription factor 2): GEREDB, TRRUST; PMID 11404025
- SLAMF1 (signaling lymphocytic activation molecule family member 1): GEREDB; PMID 20383148
- SLAMF6 (SLAM family member 6): GEREDB; PMID 20383148
- SLC6A2 (solute carrier family 6 member 2): ExTRI; PMID 18359295
- SMARCB1 (SWI/SNF related BAF chromatin remodeling complex subunit B1): ExTRI; PMID 9468224
- SND1 (staphylococcal nuclease and tudor domain containing 1): ExTRI; PMID 17890373, 21883551
- SP1 (Sp1 transcription factor): ExTRI; PMID 15922873
- SPHK1 (sphingosine kinase 1): ExTRI; PMID 23328083
- SPP1 (secreted phosphoprotein 1): ExTRI, HTRI; PMID 18459127, 21190594
- STK17B (serine/threonine kinase 17b): ExTRI; PMID 23398943
- STS (steroid sulfatase): ExTRI; PMID 24151295
- SUMO1 (small ubiquitin like modifier 1): ExTRI; PMID 11779867
- THBS2 (thrombospondin 2): ExTRI, GEREDB; PMID 9694906
- TIMM17A (translocase of inner mitochondrial membrane 17A): ExTRI; PMID 1425593, 15601869, 1741383, 18195047, 19841477, 7884901, 8423989, 8491193, 8510924, 8657104, 8982077, 9714701
- TNFRSF10B (TNF receptor superfamily member 10b): ExTRI; PMID 15110170
- TOM1 (target of myb1 membrane trafficking protein): ExTRI; PMID 10524199, 9135152
- TP53 (tumor protein p53): GEREDB; PMID 18945670
- TRHR (thyrotropin releasing hormone receptor): ExTRI; PMID 12628004
- UGT1A1 (UDP glucuronosyltransferase family 1 member A1): ExTRI; PMID 15579661
- VAV1 (vav guanine nucleotide exchange factor 1): ExTRI; PMID 22253833
- WAS (WASP actin nucleation promoting factor): TRRUST; PMID 10066431
- YEATS4 (YEATS domain containing 4): ExTRI; PMID 15356292
